Compound: (3R)-3-Hydroxyacyl-[acyl-carrier protein]
KEGG compound C01271
Also called: (R)-3-Hydroxyacyl-[acyl-carrier protein]

[Properties]
Formula: C3H4O2SR2

[Reactions]
(3R)-3-Hydroxyacyl-[acyl-carrier protein] + NAD+ <=> 3-Oxoacyl-[acyl-carrier protein] + NADH + H+ (R02766, EC 1.1.1.212)
(3R)-3-Hydroxyacyl-[acyl-carrier protein] + NADP+ <=> 3-Oxoacyl-[acyl-carrier protein] + NADPH + H+ (R02767, EC 1.1.1.100, 1.1.1.-)
(3R)-3-Hydroxyacyl-[acyl-carrier protein] <=> trans-2,3-Dehydroacyl-[acyl-carrier protein] + H2O (R10208, EC 4.2.1.59, 4.2.1.-)
L-Ornithine + (3R)-3-Hydroxyacyl-[acyl-carrier protein] <=> Lyso-ornithine lipid + Acyl-carrier protein (R11801, EC 2.3.2.30)
(3R)-3-Hydroxyacyl-[acyl-carrier protein] + UDP-3-O-[(3R)-3-hydroxyacyl]-alpha-D-glucosamine <=> UDP-2-N,3-O-bis[(3R)-3-hydroxyacyl]-alpha-D-glucosamine + Acyl-carrier protein (R12803, EC 2.3.1.191)
(3R)-3-Hydroxyacyl-[acyl-carrier protein] + UDP-N-acetyl-alpha-D-glucosamine <=> Acyl-carrier protein + UDP-3-O-[(3R)-3-hydroxyacyl]-N-acetyl-alpha-D-glucosamine (R12920, EC 2.3.1.129)
(3R)-3-Hydroxyacyl-[acyl-carrier protein] + UDP-2-acetamido-3-amino-2,3-dideoxy-alpha-D-glucopyranose <=> Acyl-carrier protein + UDP-2-acetamido-2,3-dideoxy-3-{[(3R)-3-hydroxyacyl]amino}-alpha-D-glucopyranose (R12931, EC 2.3.1.305)

[Pathways]
Fatty acid biosynthesis (map00061)
Metabolic pathways (map01100)

[Comment]
Generic compound in reaction hierarchy
S-R = acyl-carrier protein

[Cross-references]
PubChem: 4490
